Organism: Arthrobacter sp. (strain Q36)

Member: Malto-oligosyltrehalose trehalohydrolase, gene treZ, UniProt Q44316, EC 3.2.1.141
  hydrolysis of (1->4)-alpha-D-glucosidic linkage in 4-alpha-D-[(1->4)-alpha-D-glucanosyl]n trehalose to yield trehalose and (1->4)-alpha-D-glucan.
  Location: Cytoplasm

Pathway: trehalose biosynthesis (glycan biosynthesis) in Arthrobacter sp. (strain Q36).
